Reaction: 2',3'-cyclic CMP 3'-nucleotidohydrolase
KEGG reaction R03929

Equation:
2',3'-Cyclic CMP + H2O <=> 3'-CMP

Compounds:
- H2O (C00001, H2O)
- 2',3'-Cyclic CMP (C02354, C9H12N3O7P)
- 3'-CMP (C05822, C9H14N3O8P)

Substrate-product pairs:
- 2',3'-Cyclic CMP / 3'-CMP (RC00296)

Pathways:
- Pyrimidine metabolism (map00240)
- Metabolic pathways (map01100)

Enzymes:
- 2',3'-cyclic-nucleotide 2'-phosphodiesterase (EC 3.1.4.16)

Orthologs:
- 2',3'-cyclic-nucleotide 2'-phosphodiesterase / 3'-nucleotidase (cpdB, K01119): E. coli cpdB
- 2',3'-cyclic-nucleotide 2'-phosphodiesterase / 3'-nucleotidase / 5'-nucleotidase (yfkN, K08693)
- 2',3'-cyclic-nucleotide 2'-phosphodiesterase (ymdB, K09769)
- 2',3'-cyclic-nucleotide 2'-phosphodiesterase / phosphoenolpyruvate phosphatase (K24670)

Cross-references:
- RHEA: 27885
